Molecular signaling events of brain-derived neurotrophic factor-mitogen-activated protein kinase pathway and depression
Antidepressant Activity of Enicostemma littorale Blume in Shp2 (Protein Tyrosine Phosphatase)-inhibited Animal Model of Depression. VA Doss, et al. Int J Prev Med. 2016;7:112. PMC5070033, F1

Candidate Homo sapiens genes, from OCR of the figure and alias matching: BDNF, FRS2, PYY, GRB2
